dnah9l (ZFIN:ZDB-GENE-050506-1)
Organism: Danio rerio
Type: Gene Ontology causal activity model

Annotated activities:
- dnah9l acts causally upstream of or within epithelial cilium movement involved in extracellular fluid movement [mutant phenotype: PMID 15790966]